Organism: Plasmodium falciparum 3D7
Source: Malaria Parasite Metabolic Pathways (MPMP)

Roles in the map and the genes that fill them:
- PF3D7_1102800: early transcribed membrane protein 11.2
- PF3D7_0202500: early transcribed membrane protein 2
- PF3D7_1462800: glyceraldehyde-3-phosphate dehydrogenase
- PF3D7_0818900: PfHsp70-1
- PF3D7_1121600: parasitophorous vacuole membrane antigen QF 116 exported protein 1 circumsporozoite-related antigen
- PF3D7_1149100: Plasmodium exported protein, unknown function
- PF3D7_1001500: early transcribed membrane protein 10., ETRAMP10.1
- PF3D7_1016300: glycophorin binding protein
- PF3D7_1038000: antigen UB05
- PF3D7_1451100: elongation factor 2
- PF3D7_1103100: 60S acidic ribosomal protein P1, putative
- PF3D7_0108500: elm2 domain-containing protein, putative
- PF3D7_1252300: conserved Plasmodium protein, unknown function
- PF3D7_0608800: ornithine aminotransferase
- PF3D7_1365900: ubiquitin-60S ribosomal protein L40
- PF3D7_0922200: S-adenosylmethionine synthetase
- PF3D7_0501400: interspersed repeat antigen
- PF3D7_1102700: early transcribed membrane protein 11.1
- PF3D7_1471100: exported protein 2
- PF3D7_1444800: fructose-bisphosphate aldolase
- PF3D7_0917900: PfHsp70-2
- PF3D7_0826700: receptor for activated c kinase
- PF3D7_1015900: enolase
- PF3D7_0708400: heat shock protein 90
- PF3D7_0922500: phosphoglycerate kinase
- PF3D7_1343000: phosphoethanolamine N-methyltransferase
- PF3D7_1222300: endoplasmin, putative
- PF3D7_0930300: merozoite surface protein 1
- PF3D7_1246200: actin I
- PF3D7_0626800: pyruvate kinase
- PF3D7_1468700
- PF3D7_1311800: M1-family alanyl aminopeptidase
- PF3D7_1324900: L-lactate dehydrogenase
- PF3D7_0827900: protein disulfide isomerase
- PF3D7_1120100: phosphoglycerate mutase, putative

This is the pathway most abund
